An enzyme

[Reaction]
* Endopeptidase of broad specificity, hydrolysing substrates of both cathepsin L and cathepsin B

Name of this enzyme: V-cath endopeptidase
EC 3.4.22.50
Class: Hydrolases > Acting on peptide bonds (peptidases) > Cysteine endopeptidases
Also called: AcNPV protease; BmNPV protease; NPV protease; baculovirus cathepsin; nucleopolyhedrosis virus protease; viral cathepsin

[Comment]
* In peptidase family C1. Contributes to the liquefaction of the tissues of the insect host in the late stages of infection by the baculovirus.

[Orthologs]
* Baculoviridae V-cath endopeptidase (VCATH, K20741)

[History]
* EC 3.4.22.50 created 2003

[References]
* Slack JM et al. Characterization of v-cath, a cathepsin L-like proteinase expressed by the baculovirus Autographa californica multiple nuclear polyhedrosis virus. J Gen Virol 76 ( Pt 5):1091-8 (1995) PMID:7730794
* Hawtin RE et al. Liquefaction of Autographa californica nucleopolyhedrovirus-infected insects is dependent on the integrity of virus-encoded chitinase and cathepsin genes. Virology 238:243-53 (1997) PMID:9400597
